Butanoate metabolism in Clostridium acetobutylicum ATCC 824
Subsystem of OptFlux repository model iCAC490, a genome-scale metabolic model of Clostridium acetobutylicum ATCC 824. It holds 9 reactions and 8 genes.

reaction | equation | compartment | EC | gene rule | PMID
R00238: Acetyl-CoA:acetyl-CoA C-acetyltransferase | 2 Acetyl-CoA <=> CoA + Acetoacetyl-CoA | cytoplasm | 2.3.1.9, 2.3.1.16 | CAC2873|CAP0078 | -
R01778: (3S)-3-Hydroxyacyl-CoA:NAD+ oxidoreductase | NADH + H+ + Acetoacetyl-CoA => NAD+ + (S)-3-Hydroxybutanoyl-CoA | cytoplasm | 1.1.1.35 | CAC2708 | -
R03026: (S)-3-Hydroxybutanoyl-CoA hydro-lyase | (S)-3-Hydroxybutanoyl-CoA <=> H2O + Crotonoyl-CoA | cytoplasm | 4.2.1.17 | Unassigned | -
R01171: Butanoyl-CoA:(acceptor) 2,3-oxidoreductase | NADH + H+ + Crotonoyl-CoA => NAD+ + Butanoyl-CoA | cytoplasm | 1.3.1.44, 1.3.99.2 | CAC2711 | -
R01172: butanal:NAD+ oxidoreductase (CoA-acylating) | NADH + H+ + Butanoyl-CoA => NAD+ + CoA + Butanal | cytoplasm | 1.2.1.10, 1.2.1.57 | CAP0035|CAP0162 | -
R03544: NaN | NADH + H+ + Butanal <=> NAD+ + 1-Butanol | cytoplasm | 1.1.1.- | CAC3298|CAC3299 | -
R01174: butanoyl-CoA:phosphate butanoyltransferase | Orthophosphate + Butanoyl-CoA <=> CoA + 0.32 H+ + Butanoylphosphate | cytoplasm | 2.3.1.19 | CAC3076 | -
R01688: ATP:butanoate 1-phosphotransferase | ATP + 0.15 H+ + Butanoic acid <=> ADP + Butanoylphosphate | cytoplasm | 2.7.2.7 | CAC3075 | -
R03276: (S)-3-Hydroxybutanoyl-CoA 3-epimerase | (S)-3-Hydroxybutanoyl-CoA <=> (R)-3-Hydroxybutanoyl-CoA | cytoplasm | 5.1.2.3 | Unassigned | -

Genes: CAC2873|CAP0078, CAC2711, CAP0035|CAP0162, CAC3076, CAC3075, CAC2708, Unassigned, CAC3298|CAC3299